A compound

Properties:
Formula: C21H22O10
Exact mass: 434.1213
Mol weight: 434.39

Reactions:
Naringenin <=> this compound (R08129)
this compound <=> Vitexin (R08130)

Pathways:
Flavonoid biosynthesis (map00941)

Classification:
Lipids > PK  Polyketides > PK12 Flavonoids > PK1214 Flavanones
Phytochemical compounds > Flavonoids > Flavonoids > Flavanones
Glycosides > C-glycosides

The compound described above: 8-C-Glucosylnaringenin
KEGG compound C16492

Cross-references:
PubChem: 47205788
ChEBI: 80529
LIPIDMAPS: LMPK12140224
KNApSAcK: C00006092
J-GLOBAL: J2.802.749D
